ING5
Organism: Homo sapiens

Complexes listed under this subunit:
- ING5 x2 [PDB; PDB:5mto, PDB:5me8, PDB:3c6w]
- ING6-MYST4: BRD1, BRPF1, KAT6B, ING5 [SPIKE]